CNTNAP5: innate immunity interactions
Curated in InnateDB. Organism: Homo sapiens.

CNTNAP5 interacts with CEBPD (physical association; CNTNAP5 dna). chromatin immunoprecipitation array, keratinocyte, breast, PMID 21072181